TNF receptor signaling pathway
Signed pathway graph from NCI-PID. Organism: Homo sapiens.
Genes (25): ADAM17, BAG4, BIRC2, BIRC3, CASP8, CAV1, CYLD, FADD, MADD, MAP2K3, MAP2K7, MAP3K1, MAP3K3, MAP3K5, RACK1, RFFL, RIPK1, SMPD2, SQSTM1, STAT1, TNFAIP3, TRADD, TRAF1, TRAF2, TXN

ADAM17 activates or gives rise to (+) TNFR2 (cleaved); sTNF-alpha
TNF-alpha activates or gives rise to (+) sTNF-alpha
sTNF-alpha/TNFR1A is a complex of TNFR1A/BAG4, sTNF-alpha
BAG4 is released or formed from TNFR1A/BAG4, sTNF-alpha
MAP3K5 is released or formed from TRX/ASK1
MAP3K5 activates or gives rise to (+) MAP2K3; MAP2K7
CAV1 activates or gives rise to (+) sTNF-alpha/TNFR1A/TRADD/RIP/TRAF2
sTNF-alpha/TNFR1A/MADD is a complex of MADD, sTNF-alpha/TNFR1A
sTNF-alpha/TNFR1A/MADD promotes (+) MAPKKK cascade (process); JNK cascade (process)
RelA/NF kappa B1 activates or gives rise to (+) NF kappa B1 p50/RelA
sTNF-alpha/TNFR1A/FAN/NSMASE is a complex of SMPD2, FAN, sTNF-alpha/TNFR1A
sTNF-alpha/TNFR1A/FAN/NSMASE/RACK1 is a complex of GNB2L1, sTNF-alpha/TNFR1A/FAN/NSMASE
TNFR2 activates or gives rise to (+) TNFR2 (cleaved)
TNF-alpha/TNFR2 (cleaved) is a complex of TNFR2 (cleaved), TNF-alpha
sTNF-alpha/TNFR1A/TRADD is a complex of TRADD, sTNF-alpha/TNFR1A
TNF-alpha/TNFR2 (cleaved)/TRAF1/TRAF2 is a complex of TRAF1/TRAF2, TNF-alpha/TNFR2 (cleaved)
sphingomyelin activates or gives rise to (+) ceramide
RIPK1 is released or formed from sTNF-alpha/TNFR1A/TRADD/RIP/TRAF2
RIPK1 promotes (+) proteasomal ubiquitin-dependent protein catabolic process (process)
sTNF-alpha/TNFR1A/TRADD/RIP/TRAF2 is a complex of CYLD, STAT1, TRAF2, RIPK1, sTNF-alpha/TNFR1A/TRADD
sTNF-alpha/TNFR1A/TRADD/RIP/TRAF2 activates or gives rise to (+) MAP2K3
sTNF-alpha/TNFR1A/TRADD/TRAF2 is a complex of TNFAIP3, RFFL, sTNF-alpha/TNFR1A/TRADD/RIP/TRAF2
sTNF-alpha/TNFR1A/TRADD/TRAF2 activates or gives rise to (+) Group I GCKs
Group I GCKs activates or gives rise to (+) MEKK1
MEKK1 activates or gives rise to (+) MAP2K7
MAP2K7 promotes (+) JNK cascade (process)
TXN is released or formed from sTNF-alpha/TNFR1A/TRADD/TRAF2, response to oxidative stress, TRX/ASK1
sTNF-alpha/TNFR1A/TRADD/RIP/TRAF2/cIAP1/cIAP2 is a complex of BIRC3, BIRC2, TNF-alpha/TNFR2 (cleaved)/TRAF1/TRAF2, sTNF-alpha/TNFR1A/TRADD/RIP/TRAF2
TNF-alpha/TNFR2 (cleaved)/TRAF1/TRAF2/cIAP1/cIAP2 is a complex of BIRC3, BIRC2, TNF-alpha/TNFR2 (cleaved)/TRAF1/TRAF2, sTNF-alpha/TNFR1A/TRADD/RIP/TRAF2
TRAF2 is released or formed from BIRC3, BIRC2, TNF-alpha/TNFR2 (cleaved)/TRAF1/TRAF2, sTNF-alpha/TNFR1A/TRADD/RIP/TRAF2
TRAF2 promotes (+) proteasomal ubiquitin-dependent protein catabolic process (process)
sTNF-alpha/TNFR1A/TRADD/STAT1 (dimer) is a complex of STAT1, TRAF2, RIPK1, sTNF-alpha/TNFR1A/TRADD
sTNF-alpha/TNFR1A/TRADD/TRAF2/FADD is a complex of sTNF-alpha/TNFR1A/TRADD/STAT1 (dimer), FADD, sTNF-alpha/TNFR1A/TRADD/TRAF2
sTNF-alpha/TNFR1A/TRADD/TRAF2/FADD activates or gives rise to (+) ASM
ASM activates or gives rise to (+) ceramide
Caspase 8 (tetramer) is a complex of sTNF-alpha/TNFR1A/TRADD/RIP/TRAF2/cIAP1/cIAP2, sTNF-alpha/TNFR1A/TRADD/TRAF2/FADD, CASP8
sTNF-alpha/TNFR1A/TRADD/RIP/TRAF2/TAK1/TAB family is a complex of TAK1/TAB family, sTNF-alpha/TNFR1A/TRADD/RIP/TRAF2
sTNF-alpha/TNFR1A/TRADD/RIP/TRAF2/TAK1/TAB family/MEKK3 is a complex of MAP3K3, sTNF-alpha/TNFR1A/TRADD/RIP/TRAF2/TAK1/TAB family
sTNF-alpha/TNFR1A/TRADD/RIP/TRAF2/TAK1/TAB family/MEKK3 activates or gives rise to (+) IKK complex
sTNF-alpha/TNFR1A/TRADD/RIP/TRAF2/p62/Atypical PKCs is a complex of Atypical PKCs, SQSTM1, sTNF-alpha/TNFR1A/TRADD/RIP/TRAF2
sTNF-alpha/TNFR1A/TRADD/RIP/TRAF2/p62/Atypical PKCs activates or gives rise to (+) NF kappa B1 p50/RelA